Diagram of proposed Pi-induced PP2A/Src/DAPK-1/TPM-3 signaling pathway
Inorganic Phosphate (Pi) Signaling in Endothelial Cells: A Molecular Basis for Generation of Endothelial Microvesicles in Uraemic Cardiovascular Disease. Nima Abbasian, et al. Int J Mol Sci. 2020 Oct;21(19):6993. PMC7583816, F1

Diagram of proposed Pi-induced PP2A/Src/DAPK-1/TPM-3 signaling pathway. While hyperphosphorylation of TPM-3 (as the supporting link between TMP-3 and the cytoskeleton) [] is associated with an enhanced actin stress-fibre formation and works as a protective mechanism in maintaining cell membrane integrity, hypophosphorylation of TPM-3 may result in loss of actin stress-fibres and be associated with membrane blebbing/MV generation from the cells. NB: Pi transporters include Na+-Linked PiT-1 (slc20a1) and PiT-2 (slc20a2), with the former the main Pi transporters in endothelial cells (ECs) (described in detail in the Introduction).

Automatic matches of the figure's words to Homo sapiens gene names (unchecked): TPM3, DAPK1, SRC
